Kinetic measurements of one enzymatic reaction
Bacillus subtilis: subtilisin (EC 3.4.21.62). Source: Kinetic and molecular properties of Bacillus subtilis IBTC-3 subtilisin (PMID 15649780).
  forward direction; rate law Michaelis-Menten; pH 8, 30 °C; kcat 1.94 s^-1, concentration(N-Benzoyl-L-arginine ethyl ester) 5e-05 to 0.00075 M, concentration(unknown compound) 3e-11 mol, kcat/Km(N-Benzoyl-L-arginine ethyl ester) 920 M^-1 s^-1, Km(N-Benzoyl-L-arginine ethyl ester) 0.0021 M
Cerastes cerastes: venombin A (EC 3.4.21.74), Q9PS28. Source: A fibrinogen-clotting serine proteinase from Cerastes cerastes (horned viper) venom with arginine-esterase and amidase activities. Purification, characterization and kinetic parameter determination (PMID 1485336).
  forward direction; tissue venom; rate law Michaelis-Menten; 37 °C; concentration(N-Benzoyl-L-arginine ethyl ester) 0 to 0.0007 M, Vmax 5.167e-05 mol s^-1 g^-1, Km(N-Benzoyl-L-arginine ethyl ester) 0.00021 M, Vmax/Km(N-Benzoyl-L-arginine ethyl ester) 0.2433 l g^-1 s^-1, concentration(unknown compound) 1.2e-07 M s^-1
  forward direction; tissue venom; rate law Michaelis-Menten; 37 °C; Vmax 0.00355 mol s^-1 g^-1, Km(N-Benzoyl-L-arginine ethyl ester) 0.0003 M, concentration(unknown compound) 3.2e-08 M s^-1, Vmax/Km(N-Benzoyl-L-arginine ethyl ester) 11.83 l g^-1 s^-1, concentration(N-Benzoyl-L-arginine ethyl ester) 0 to 0.0007 M
Homo sapiens: Serine endopeptidases (EC 3.4.21), MASP1 (P48740). Source: Substrate specificities of recombinant mannan-binding lectin-associated serine proteases-1 and -2 (PMID 11527969).
  forward direction; tissue plasma; rate law Michaelis-Menten; recombinant; 30 °C; concentration(N-Benzoyl-L-arginine ethyl ester) 0.0005 to 0.003 M, kcat 0.35 ± 0.03 s^-1, Km(N-Benzoyl-L-arginine ethyl ester) 0.00018 ± 2e-05 M, kcat/Km(N-Benzoyl-L-arginine ethyl ester) 1940 M^-1 s^-1
Homo sapiens: mannan-binding lectin-associated serine protease-2 (EC 3.4.21.104), MASP2 (O00187). Source: Substrate specificities of recombinant mannan-binding lectin-associated serine proteases-1 and -2 (PMID 11527969).
  forward direction; tissue plasma; rate law Michaelis-Menten; recombinant; 30 °C; kcat 2.4 ± 0.2 s^-1, kcat/Km(N-Benzoyl-L-arginine ethyl ester) 540 M^-1 s^-1, Km(N-Benzoyl-L-arginine ethyl ester) 0.0044 ± 0.0005 M, concentration(N-Benzoyl-L-arginine ethyl ester) 0.0005 to 0.003 M
Homo sapiens: complement subcomponent C_overbar_1s_ (EC 3.4.21.42), C1S (P09871). Source: Substrate specificities of recombinant mannan-binding lectin-associated serine proteases-1 and -2 (PMID 11527969).
  forward direction; tissue plasma; rate law Michaelis-Menten; 30 °C; kcat 9.5 ± 0.9 s^-1, concentration(N-Benzoyl-L-arginine ethyl ester) 0.0005 to 0.003 M, kcat/Km(N-Benzoyl-L-arginine ethyl ester) 2370 M^-1 s^-1, Km(N-Benzoyl-L-arginine ethyl ester) 0.004 ± 0.0004 M
Trimeresurus albolabris: Serine endopeptidases (EC 3.4.21), P0DJF4. Source: Isolation and characterization of the thrombin-like enzyme from Cryptelytrops albolabris (white-lipped tree viper) venom (PMID 21983189).
  forward direction; tissue venom; pH 8, 25 °C; Km(N-Benzoyl-L-arginine ethyl ester) 0.00061 M, kcat 7.47 s^-1
Vipera lebetina: Serine endopeptidases (EC 3.4.21), E0Y419. Source: Beta-fibrinogenase from the venom of Vipera lebetina (PMID 2028469).
  forward direction; tissue venom; pH 8.5, 25 °C; Km(N-Benzoyl-L-arginine ethyl ester) 7.7e-05 ± 7e-06 M, kcat 43.8 ± 2 s^-1, concentration(unknown compound) 4.7e-08 M, kcat/Km(N-Benzoyl-L-arginine ethyl ester) 5.7e+05 M, concentration(N-Benzoyl-L-arginine ethyl ester) 1e-05 to 0.001 M

Reaction: H2O + N-Benzoyl-L-arginine ethyl ester <-> Ethanol + N-Benzoyl-L-arginine (SABIO-RK)